Reaction: coenzyme gamma-F420-2 (MNXM1364225) + H(+) (MNXM1) + formate (MNXM39) = 1,5-dihydrocoenzyme F420 (MNXM1370084) + CO2 (MNXM13)
Mass and charge balanced.

The same reaction in each source database:
- KEGG: Formate + Coenzyme F420 <=> CO2 + Reduced coenzyme F420
- SABIO-RK: Formate + Coenzyme F420 = H+ + CO2 + Reduced coenzyme F420
- SABIO-RK: Formate + Coenzyme F420 = CO2 + Reduced coenzyme F420

Names: formate:coenzyme-F420 oxidoreductase; formate dehydrogenase; formate dehydrogenase (coenzyme F420)
EC numbers: 1.17.1.9 (formate dehydrogenase); 1.17.98.3 (formate dehydrogenase (coenzyme F420))
Source identifiers: KEGG R10797, SABIO-RK 11358, SABIO-RK 11359
MetaNetX MNXR189253
